Type: synthetic organic

Targets:
1. farnesyl diphosphate synthase [FDPS] (inhibitor, inhibition; pIC50 8.5; human; PMID 20394422)
2. geranylgeranyl diphosphate synthase [GGPS1] (inhibitor, inhibition; pIC50 6.2; human; PMID 20394422)
3. geranylgeranyl diphosphate synthase [GGPS1] (inhibitor, inhibition; pIC50 4.0; human; PMID 18800762)

Ligand: minodronic acid